One subsystem of Larocque2014 - Clostridium metabolic network reconstruction (BioModels MODEL1407050000), a genome-scale metabolic model of Clostridioides difficile 630: 10 reactions.

- UTP + alpha-D-glucose 1-phosphate ⇌ diphosphate + UDP-D-glucose in the cytosol. UTP-glucose-1-phosphate uridylyltransferase (EC 2.7.7.9), no gene assigned.
- NAD+ + D-altronate ⇌ NADH + H+ + D-Tagaturonate in the cytosol. D-altronate:NAD+ 3-oxidoreductase (EC 1.1.1.58), no gene assigned.
- NAD+ + D-ribitol 5-phosphate ⇌ NADH + H+ + D-ribulose-5-phosphate in the cytosol. D-ribitol-5-phosphate:NAD+ 2-oxidoreductase (EC 1.1.1.137), no gene assigned.
- NADP+ + D-ribitol 5-phosphate ⇌ H+ + NADPH + D-ribulose-5-phosphate in the cytosol. ribitol-5-phosphate 2-dehydrogenase (EC 1.1.1.137), no gene assigned.
- L-arabinose → L-ribulose in the cytosol. L-arabinose isomerase (EC 5.3.1.4), no gene assigned.
- ATP + L-ribulose → ADP + L-ribulose-5-phosphate in the cytosol. ribulokinase (EC 2.7.1.16), no gene assigned.
- L-ribulose-5-phosphate → D-xylulose-5-phosphate in the cytosol. L-ribulose-5-phosphate 4-epimerase (EC 5.1.3.4), no gene assigned.
- D-altronate → H2O + 2-dehydro-3-deoxy-D-gluconate in the cytosol. D-altronate hydro-lyase (2-dehydro-3-deoxy-D-gluconate-forming) (EC 4.2.1.7), no gene assigned.
- D-xylose ⇌ D-xylulose in the cytosol. D-xylose aldose-ketose-isomerase (EC 5.3.1.5), no gene assigned.
- ATP + D-xylulose → ADP + D-xylulose-5-phosphate in the cytosol. xylulokinase (EC 2.7.1.17), no gene assigned.

Subsystem: Pentose and glucuronate interconversions